Shh and Wnt signaling pathways of non-myelinating oligodendrocytes relative to corresponding ones of their myelinating counterpart
The genetic signature of perineuronal oligodendrocytes reveals their unique phenotype. Sara Szuchet, et al. Eur J Neurosci. ;34(12):1906-1922. PMC4286392, F8

Shh and Wnt signaling pathways of non-myelinating oligodendrocytes relative to corresponding ones of their myelinating counterpart. We have used the Ingenuity software interacting networks to analyse A2B5+/OTMP+ gene expression data relative to those of O4+ committed OLGs. Red denotes up-regulation and green down-regulation of transcripts in the A2B5+/OTMP+ relative to O4+. Edge types: solid line = direct action; broken line = indirect action; arrow from A to B = act on; line joining A to B = binding only; line ending in vertical dash = inhibits. (A) This network shows the predicted sonic hedgehog pathway in the non-myelinating phenotype. Note the upregulation of transcripts for Pdgfrα (arrowhead), Pdgfrβ (arrowhead) and the growth factor Pdgfc (asterisk). Their interaction should result in the expression of the heterodimer PDGFRαβ on the surface of the A2B5+/OTMP+ cells, silencing their response to PDGF-AA – a ligand for myelinating OLGs, and thereby segregating the two cell types. Note also the downregulation of Pdgfa (double arrow). The growth factor receptor (double asterisks) implicated in the regulation of the other components remains to be elucidated. A cross-talk with Notch signaling (> 4-fold increase in Hey1; large arrow) is hinted by its apparent involvement in the increased expression (3.3-fold) of phospholipase C-γ (small arrow). (B) This interacting network illustrates A2B5+/OTMP+ transcripts pertaining to Wnt signaling. Asterisks mark the receptors Fzd (frizzled), co-receptor Lrp6 and the protein DVL1 (dishevilled); they are all upregulated. Note that NrCAM (arrowhead) appears as a cell-specific target of Wnt signaling.

Candidate Homo sapiens genes, from OCR of the figure and alias matching: VAV2, NRCAM, VAV3, VAV1
